Organism: Mus musculus

Components:
1. Kcnj5 (G protein-activated inward rectifier potassium channel 4, UniProt P48545)
2. Kcnj3 (G protein-activated inward rectifier potassium channel 1, UniProt P63250)

Ligands: G-protein beta/gamma-subunit complex GO:0031680; K+ (CHEBI:29103)
Evidence: biological system reconstruction evidence based on orthology evidence used in manual assertion (ECO:0005544)
References: PMID 19703462, PMID 9765280, PMID 9478984

Complex: I(KACh) inward rectifier potassium channel complex
Complex Portal accession: CPX-3277
Also called: muscarinic potassium channel complex; GIRK1-GIRK4 G protein-coupled atrial inward rectifier potassium channel complex; Kir3.1-Kir3.4 G protein-coupled atrial inward rectifier potassium channel complex

The GIRK1-GIRK4, or I(KACh) potassium channel is a member of the G protein-coupled inward rectifier potassium channels. Inward rectifier potassium channels are characterized by a greater tendency to allow potassium to flow into the cell rather than out of it. I(KACh) is expressed in cardiac muscle, specifically the sinoatrial node and atria. Regulation of I(KACh) via G protein-coupled receptor signaling underlies the control of heart rate. I(KACh) channel couples to the muscarinic M2 and adenosine A1 receptors. Binding of acetylcholine or adenosine to its respective receptor activates I(KACh), which plays a crucial role in regulating the heartbeat.

Properties: The GIRK1-GIRK4, or I(KACh) channel complex is formed by the coassembly of GIRK1 subunits and GIRK4 subunits in what is most likely a heterotetramer with a 1:1 ratio. However, other heteromultimers are also possible. Probably has a typical GIRK channel complex structure, consisting of domains which span the plasma membrane to form a K+ selective pore region, through which K+ flow. Both the N- and C-termini of GIRK channels are located in the cytoplasm. These domains are believed to directly interact with the beta/gamma complex of the G-protein, leading to the activation of I(KACh).

Gene Ontology: G-protein activated inward rectifier potassium channel activity (GO:0015467); I(KACh) inward rectifier potassium channel complex (GO:1990566); potassium ion transmembrane transport (GO:0071805)